Relations of Homo sapiens HNMT in Comparative Toxicogenomics Database, through Pathway Commons
This database curates links between chemicals and genes. Its gene-to-gene pairs are inferred by rule, often only because both genes are linked to the same chemical, so the cited papers may not show a direct effect.

HNMT controls consumption of histamine [PMID 7943261].
HNMT has its expression controlled by INS [PMID 28628672]; NOG [PMID 27188386].
HNMT has its state changed by ABCC1 [PMID 12018890, 23052202, 26598702]; AQP9 [PMID 15336539, 16968895, 19100828, 23563754, 25953102, 26598702]; CSF3 [PMID 22940758, 26598702]; SLC2A1 [PMID 17064664, 26598702].
HNMT is affected by 17beta-estradiol [PMID 19619570, 21185374, 30077407, 31614463]; 2,3,7,8-tetrachlorodibenzodioxine [PMID 19619570, 19770486]; 3-isobutyl-1-methyl-7H-xanthine [PMID 28628672]; AM-251 [PMID 16500647]; Arsenic Trioxide [PMID 26598702]; Bisphenol B [PMID 34186270]; CGP 52608 [PMID 28238834]; Heliotrine [PMID 26100227]; L-methionine [PMID 22138271]; N(alpha)-methyl-L-tryptophan [PMID 31054353]; N,N,N',N'-tetrakis(2-pyridylmethyl)ethylenediamine [PMID 12756304]; N-nitrosodiethylamine [PMID 21527772]; O-methyleugenol [PMID 32234424]; Resveratrol [PMID 23557933]; S-(1,2-dichlorovinyl)-L-cysteine [PMID 35811015]; Selenium [PMID 19244175]; Senkirkine [PMID 26100227]; Vitamin E [PMID 19244175]; Zinc deficiency [PMID 18356318]; aflatoxin B1 [PMID 19770486, 22100608]; all-trans-retinoic acid [PMID 33167477]; arsenite(3-) [PMID 23974009]; benzo[a]pyrene [PMID 19770486, 22138271, 32234424]; bis(2-chloroethyl) sulfide [PMID 25102026]; bis(2-ethylhexyl) phthalate [PMID 31163220].
HNMT is affected by bisphenol A [PMID 28628672]; butanal [PMID 26079696]; caspofungin [PMID 12921242]; copper(II) sulfate [PMID 19549813]; cyclosporin A [PMID 19770486, 20106945, 21865292, 25562108, 27989131]; dexamethasone [PMID 28628672]; dicrotophos [PMID 28302478]; dorsomorphin [PMID 27188386]; indometacin [PMID 28628672]; lipopolysaccharide [PMID 25613284, 35811015]; malathion [PMID 37047231]; menadione [PMID 20044591]; mercury dibromide [PMID 26272509, 27188386]; methylmercury chloride [PMID 28001369]; nickel atom [PMID 24768652, 25583101]; panobinostat [PMID 26272509, 27188386]; paracetamol [PMID 21420995, 29067470]; pentanal [PMID 26079696]; perfluorononanoic acid [PMID 25812627]; perfluorooctanoic acid [PMID 18804290, 25812627]; phenobarbital [PMID 19159669, 23091169]; phenylmercury acetate [PMID 26272509, 27188386]; pyrrolizidine alkaloid [PMID 26100227]; quercetin [PMID 21632981]; senecionine [PMID 26100227].
HNMT is affected by silicon dioxide [PMID 25895662]; sunitinib [PMID 31533062]; testosterone [PMID 33359661]; trichostatin A [PMID 24935251, 26272509, 27188386, 28542535]; triclosan [PMID 30510588]; urethane [PMID 28818685]; valproic acid [PMID 23179753, 24383497, 26272509, 27188386, 28001369, 29154799]; vorinostat [PMID 26272509, 27188386].
HNMT is in a complex with RORA.